Relations of Homo sapiens HELQ in Comparative Toxicogenomics Database, through Pathway Commons
This database curates links between chemicals and genes. Its gene-to-gene pairs are inferred by rule, often only because both genes are linked to the same chemical, so the cited papers may not show a direct effect.

HELQ has its expression controlled by INS [PMID 28628672]; NOG [PMID 27188386]; PIK3CA [PMID 20453058].
HELQ is affected by 2-palmitoylglycerol [PMID 37199045]; 3-isobutyl-1-methyl-7H-xanthine [PMID 28628672]; N(alpha)-methyl-L-tryptophan [PMID 31054353]; Resveratrol [PMID 23557933]; acrylamide [PMID 32763439]; benzo[a]pyrene [PMID 22316170]; bisphenol F [PMID 28628672]; coumarin [PMID 35688186]; crocidolite asbestos [PMID 18687144]; cyclosporin A [PMID 20106945]; dexamethasone [PMID 28628672]; dicrotophos [PMID 28302478]; dorsomorphin [PMID 27188386]; doxorubicin [PMID 29803840]; formaldehyde [PMID 23649840]; hydrogen peroxide [PMID 18951874]; indometacin [PMID 28628672]; iron dichloride [PMID 35984750]; leflunomide [PMID 28988120]; methyl methanesulfonate [PMID 23649840]; methylmercury chloride [PMID 28001369]; theophylline [PMID 18951874]; trichostatin A [PMID 24935251]; valproic acid [PMID 23179753, 24935251, 26272509, 27188386, 29154799].